NPHS1 (Homo sapiens): relations recorded in Comparative Toxicogenomics Database
Pathway Commons computed the links between genes from records about chemicals. Many just mean that two genes share a chemical or a treatment in the cited papers.

NPHS1 has its expression controlled by ACACB [PMID 33957017]; IL1B.
NPHS1 has its state changed by ALDH1A1 [PMID 12660332, 27793605]; ALDH1A2 [PMID 10862743, 12547725, 12660332, 16166285, 16368932, 16818722 and 4 more]; ALDH1A3 [PMID 12660332, 16207763, 16836633, 17473173, 17526768, 18831967 and 1 more]; CYP26A1 [PMID 12660332, 18059332]; CYP26B1 [PMID 12660332, 29379198]; HCAR2 [PMID 12660332, 16386710]; HCAR3 [PMID 12660332, 16386710]; HMOX1 [PMID 12660332, 21660147]; PPARG [PMID 12660332]; PTGDS [PMID 12660332, 16386710]; PTGS1 [PMID 12660332, 16386710]; RDH10 [PMID 12660332, 16982809]; SDR16C5 [PMID 12660332, 27793605].
NPHS1 is affected by BKM120 [PMID 36139627]; BMS-453 [PMID 12660332]; Bisphenol A diglycidyl ether [PMID 16687628]; CGP 52608 [PMID 28238834]; Glucose [PMID 33957017]; Licochalcone B [PMID 33647349]; N(alpha)-methyl-L-tryptophan [PMID 31054353]; Zinc deficiency [PMID 18356318]; aflatoxin B1 [PMID 27153756]; aldehyde [PMID 25014914]; all-trans-retinoic acid [PMID 16820792, 30184259]; arachidonyl-2'-chloroethylamide [PMID 30184259]; aristolochic acid A [PMID 33212167]; benzo[a]pyrene [PMID 27901495]; bezafibrate [PMID 16288986]; bisphenol A [PMID 24809654, 25181051, 30816183, 32528016, 33024228, 33670352]; butanal [PMID 26079696]; cobalt dichloride [PMID 26105276]; mifepristone [PMID 16288986]; pentanal [PMID 26079696]; pioglitazone [PMID 16687628]; pirinixic acid [PMID 16288986]; propanal [PMID 26079696]; puromycin [PMID 11337370]; silicon dioxide [PMID 25895662].
NPHS1 is affected by simvastatin [PMID 16710349]; sodium arsenite [PMID 28589171]; sotorasib [PMID 36139627]; tamoxifen [PMID 33024228]; trametinib [PMID 36139627]; triclosan [PMID 30510588]; valproic acid [PMID 29154799].
NPHS1 is in a complex with PPARG; RORA.